Mercuric Chloride
Paracentrotus lividus, Comparative Toxicogenomics Database, MeSH D008627

Mercuric Chloride results in increased activity of protein:
- ABCB1, ABCC9 (PMID 23690080)

Effects on cell and tissue processes:
- Mercuric Chloride results in increased xenobiotic transmembrane transport, in Embryonic Structures (PMID 23690080)
